Curated chemical-gene interactions, Comparative Toxicogenomics Database
Organism: Salmo salar

Effects on cell and tissue processes:
- [Dichlorodiphenyl Dichloroethylene affects regulation of cellular amino acid metabolic process] which results in increased abundance of the compound, in Hepatocytes, Cells, Cultured (PMID 29148584)

Compound: Citrulline (MeSH D002956)
